A biochemical reaction

Equation:
ATP <=> 3',5'-Cyclic AMP + Diphosphate

Compounds:
- ATP (C00002, C10H16N5O13P3)
- Diphosphate (C00013, H4P2O7)
- 3',5'-Cyclic AMP (C00575, C10H12N5O6P)

Substrate-product pairs:
- ATP / 3',5'-Cyclic AMP (RC00295)

Pathways:
- Purine metabolism (map00230)
- Metabolic pathways (map01100)

The reaction described above: ATP diphosphate-lyase (cyclizing; 3',5'-cyclic-AMP-forming)
KEGG reaction R00089

Enzymes:
- adenylate cyclase (EC 4.6.1.1)

Orthologs:
- adenylate cyclase (K01768): budding yeast CYR1
- adenylate cyclase, class 1 (cyaA, K05851): E. coli cyaA
- adenylate cyclase, class 2 (cyaB, K05873)
- adenylate cyclase 1 (ADCY1, K08041): human ADCY1
- adenylate cyclase 2 (ADCY2, K08042): human ADCY2
- adenylate cyclase 3 (ADCY3, K08043): human ADCY3
- adenylate cyclase 4 (ADCY4, K08044): human ADCY4
- adenylate cyclase 5 (ADCY5, K08045): human ADCY5
- adenylate cyclase 6 (ADCY6, K08046): human ADCY6
- adenylate cyclase 7 (ADCY7, K08047): human ADCY7
- adenylate cyclase 8 (ADCY8, K08048): human ADCY8
- adenylate cyclase 9 (ADCY9, K08049): human ADCY9
- anthrax edema toxin adenylate cyclase (cyaA, K11029)
- adenylate cyclase 10 (ADCY10, K11265): human ADCY10
- bifunctional hemolysin/adenylate cyclase (cyaA, K22944)

Cross-references:
- RHEA: 15392
